MNXR182942: (gamma-L-Glutamyl)-N1-(4-hydroxymethylphenyl)hydrazine:(acceptor) gamma-glutamyltransferase

Reaction: C16722 (MNXM496896) + agaritine (MNXM8260) = 4-(hydroxymethyl)phenylhydrazine (MNXM6865) + gamma-L-Glutamyl-acceptor (MNXM731867)
Not balanced or not checked.

The same reaction in each source database:
- ModelSEED rxn39408 ((gamma-L-Glutamyl)-N1-(4-hydroxymethylphenyl)hydrazine:(acceptor) gamma-glutamyltransferase): Agaritine + C16722 = H+ + gamma-L-Glutamyl-acceptor + 4-Hydroxymethylphenylhydrazine
